Organism: Mus musculus

Ligands in cell-cell communication lists:
- Apoa1 (Apolipoprotein A-I): listed by ConnectomeDB2025, NicheNet v1; inferred from the human pair; predicted; PMID 10371504
- Adenosylcobalamin: listed by MEBOCOST; metabolite transporter
- Calcidiol: listed by MEBOCOST; metabolite transporter
- Cblif (Cobalamin binding intrinsic factor): listed by ConnectomeDB2025; inferred from the human pair; PMID 9572993
- Lgals3 (Galectin-3): listed by NicheNet v1; predicted
- Lrp2 (Low-density lipoprotein receptor-related protein 2): listed by Baccin 2020; most lists have ligand and receptor the other way round; membrane ligand; curators' verdict: not expressed
- Scgb1a1 (Uteroglobin): listed by ConnectomeDB2025; inferred from the human pair; PMID 11278724

Receptor: Cubn
Protein name: Cubilin